Automatic matches of the figure's words to Homo sapiens gene names (unchecked): ATF6, TRAF2, EIF2A, KEAP1, ATF4, XBP1
Automatic matches of the figure's words to Mus musculus gene names (unchecked): Atf6, Traf2, Eif2a, Keap1, Atf4, Xbp1

Caption: Unfolded protein response (UPR) pathways. Accumulated misfolded proteins in the ER cause ER stress, binding BiP and activating the UPR sensors, PERK, IRE1 and ATF6. Activated PERK initiates in the short-term a pro-survival outcome by inhibiting protein translation (reducing ER protein load), activating ATF4-dependent transcription of pro-survival genes and a Nrf2-dependendent redox maintenance pathway. In the long term, if ER stress persists, there is activation of pro-apoptotic genes. Activated IRE1 (exemplified here by the prevalent form IRE1α) also induces pro-survival genes to increase protein folding and ERAD capacity. This is achieved through IRE1-dependent splicing of unspliced XBP1 mRNA (XBP1u) to a spliced form (XBP1s), which encodes an active transcription factor. Regulated IRE1 Dependent Decay (RIDD) degrades mRNAs encoding for secretory proteins, reducing the ER load. In this case, there is also activation of pro-apoptotic genes, if ER stress persists, via Jun-N-terminal kinase (JNK) phosphorylation and activation by a complex of IRE1α with TRAF2 and apoptotic-signaling kinase-1 (ASK1). Activated ATF6 is transported to the Golgi complex for cleavage by site 1 and site 2 proteases (S1P, S2P) resulting in an active form released from the membrane, which traffics to the nucleus, inducing protein folding and ERAD genes.
Paper: PERK Pathway and Neurodegenerative Disease: To Inhibit or to Activate?. Talya Shacham, et al. Biomolecules. 2021 Mar;11(3):354. PMC7996871, F1
Pathway figure: Unfolded protein response (UPR) pathways
